Upregulation of miR-101a Suppresses Chronic Renal Fibrosis by Regulating KDM3A via Blockade of the YAP-TGF-Beta-Smad Signaling Pathway
Upregulation of miR-101a Suppresses Chronic Renal Fibrosis by Regulating KDM3A via Blockade of the YAP-TGF-β-Smad Signaling Pathway. Hong Ding, et al. Mol Ther Nucleic Acids. 2020 Mar 6;19:1276-1289. PMC7033461, F9

Molecular Mechanism Underlying the Regulatory Role of miR-101a in Alleviating Chronic Renal Fibrosis through Histone Demethylase KDM3A via Blockade of the YAP-TGF-β-Smad Signaling PathwayIn AA-incubated HK2 cells and the UUO-induced chronic renal fibrosis mouse model, decreased expression of miR-101a and increased expression of KDM3A were detected. KDM3A may promote the expression of YAP1 and TGF-β2 through H3K9me2. In addition, KDM3A could regulate the binding of H3K27ac and TEAD1 to TGF-β2 and consequently promote the expression of TGF-β2. In addition, KDM3A could inhibit TGIF1 expression and its downstream signaling pathway. Therefore, results from the present study suggested that KDM3A could potentially promote renal fibrosis through the YAP-TGF-β-Smad signaling pathway.

Candidate Homo sapiens genes, from OCR of the figure and alias matching: YAP1, KDM3A, TEAD1, TGIF1, SMAD2, SMAD3
Candidate Mus musculus genes, from OCR of the figure and alias matching: Yap1, Kdm3a, ac, Tead1, Tgif1, Smad2, Smad3
